BKCa-AKAP79/150 complex
Rattus norvegicus, CORUM

Functions: cation transmembrane transporter activity; cation transport; ion channel activity; G-protein coupled receptor signaling pathway; response to stimulus
Cell line: brain
Purification: coimmunoprecipitation
Reference: PMID 15141163

Subunits (2):
- Akap5 (A-kinase anchoring protein 5): A-kinase anchor protein 5 
- Kcnma1 (potassium calcium-activated channel subfamily M alpha 1): Calcium-activated potassium channel subunit alpha-1
